# Megaloblastic anemia due to inborn errors of metabolism
Organism: Homo sapiens
Source: DisGeNet, disease

Members (2):
AMN, CUBN